Caption: Metabolism of 1,2-13C2 glucose through glycolysis and pentose phosphate pathway (PPP) with the labeling pattern of lactate. (a) The scheme shows the fate of individual carbons through glycolysis (red dots, 13C) and PPP (green dots, 13C), labeling in Glc-6-P, F6P, G3P, Pyr and Lac. Black dots represent 12C atoms. (b) 13C-NMR spectra (left) and the corresponding histogram (right) from MDA-MB-231 and MCF-7 media after cultured in NP, SA and LA. 3-13C-Lac (%) = [3-13C-Lac] / ([3-13C-Lac] + [2,3-13C2-Lac] ).
Paper: Differential metabolic responses in breast cancer cell lines to acidosis and lactic acidosis revealed by stable isotope assisted metabolomics. Jiayue Gao, et al. Sci Rep. 2020;10:21967. PMC7738541, F6
Pathway figure: Metabolism of 1,2-13C2 glucose through glycolysis and pentose phosphate pathway (PPP) with the labeling pattern of lactate
